Organism: Opitutus terrae (strain DSM 11246 / JCM 15787 / PB90-1)

Member: Bifunctional protein FolD, gene folD (Oter_3793), UniProt B1ZYH0, EC 1.5.1.5, 3.5.4.9
  (6R)-5,10-methylene-5,6,7,8-tetrahydrofolate + NADP(+) = (6R)-5,10-methenyltetrahydrofolate + NADPH [RHEA:22812]
  (6R)-5,10-methenyltetrahydrofolate + H2O = (6R)-10-formyltetrahydrofolate + H(+) [RHEA:23700]
  Evidence for the pathway: by sequence model
Member: Serine hydroxymethyltransferase, gene glyA (Oter_4027), UniProt B1ZZW8, EC 2.1.2.1
  (6R)-5,10-methylene-5,6,7,8-tetrahydrofolate + glycine + H2O = (6S)-5,6,7,8-tetrahydrofolate + L-serine [RHEA:15481]
  Cofactors: pyridoxal 5'-phosphate
  Location: Cytoplasm
  Evidence for the pathway: by sequence model

Pathway: tetrahydrofolate interconversion (one-carbon metabolism) in Opitutus terrae (strain DSM 11246 / JCM 15787 / PB90-1).
